Sulfur Metabolism (pathway)

ModelSEED model template for Gram-negative bacteria, version 7. Each reaction is followed by the functional roles that bring it into a model.

H2O + Adenosine 3-5-bisphosphate => Phosphate + AMP (rxn00137; conditional)
  requires: 3'(2'),5'-bisphosphate nucleotidase (EC 3.1.3.7) OR 3'-to-5' oligoribonuclease A, Bacillus type
H2O + LACT <=> D-Glucose + Galactose (rxn00816; conditional)
  requires: Beta-galactosidase small subunit (EC 3.2.1.23) AND Beta-galactosidase (EC 3.2.1.23) AND Beta-galactosidase large subunit (EC 3.2.1.23)
3 H2O + H2S + 3 Oxidizedferredoxin <=> 6 H+ + Sulfite + 3 Reducedferredoxin (rxn05902; conditional)
H2O [cytosol] + ATP [cytosol] + Nitrate [extracellular] => ADP [cytosol] + Phosphate [cytosol] + H+ [cytosol] + Nitrate [cytosol] (rxn05171; conditional)
  requires: ABC-type nitrate/sulfonate/bicarbonate transport systems, periplasmic components
H2O [cytosol] + ATP [cytosol] + Taurine [extracellular] => ADP [cytosol] + Phosphate [cytosol] + H+ [cytosol] + Taurine [cytosol] (rxn05172; conditional)
  requires: Taurine-binding periplasmic protein tauA AND Taurine ABC transporter, permease protein TauC AND Taurine transport system permease protein tauC AND taurine ABC transporter, permease protein AND taurine ABC transporter, permease protein, putative AND Taurine ABC transporter, substrate-binding protein TauA AND taurine ABC transporter, ATP-binding protein AND Taurine transport ATP-binding protein tauB AND Alkanesulfonates transport system permease protein AND ABC-type nitrate/sulfonate/bicarbonate transport systems, periplasmic components AND Taurine ABC transporter, ATP-binding protein TauB AND Alkanesulfonates-binding protein AND Alkanesulfonates ABC transporter ATP-binding protein AND taurine ABC transporter, periplasmic binding protein
O2 + Taurine + FMNH2 => H2O + FMN + H+ + Sulfite + Aminoacetaldehyde (rxn05737; conditional)
  requires: Alkanesulfonate monooxygenase (EC 1.14.14.5) OR FMNH2-dependent alkanesulfonate monooxygenase (EC 1.14.14.5)
H2O [cytosol] + ATP [cytosol] + butanesulfonate [extracellular] => ADP [cytosol] + Phosphate [cytosol] + H+ [cytosol] + butanesulfonate [cytosol] (rxn05512; conditional)
  requires: (Alkanesulfonates-binding protein AND Alkanesulfonates ABC transporter ATP-binding protein AND Alkanesulfonates transport system permease protein) OR Alkanesulfonate ABC transporter permease protein SsuC OR Alkanesulfonate ABC transporter ATP-binding protein SsuB OR Alkanesulfonate ABC transporter substrate-binding protein SsuA
O2 + FMNH2 + butanesulfonate => H2O + FMN + H+ + Sulfite + Butanal (rxn08470; conditional)
  requires: Alkanesulfonate monooxygenase (EC 1.14.14.5) OR FMNH2-dependent alkanesulfonate monooxygenase (EC 1.14.14.5)
H2O [cytosol] + ATP [cytosol] + ethanesulfonate [extracellular] => ADP [cytosol] + Phosphate [cytosol] + H+ [cytosol] + ethanesulfonate [cytosol] (rxn05552; conditional)
  requires: Alkanesulfonates-binding protein AND Alkanesulfonates ABC transporter ATP-binding protein AND Alkanesulfonates transport system permease protein AND Alkanesulfonate ABC transporter permease protein SsuC AND Alkanesulfonate ABC transporter ATP-binding protein SsuB AND Alkanesulfonate ABC transporter substrate-binding protein SsuA
O2 + FMNH2 + ethanesulfonate => H2O + FMN + H+ + Acetaldehyde + Sulfite (rxn08469; conditional)
  requires: Alkanesulfonate monooxygenase (EC 1.14.14.5) OR FMNH2-dependent alkanesulfonate monooxygenase (EC 1.14.14.5)
H2O [cytosol] + ATP [cytosol] + hexanesulfonate [extracellular] => ADP [cytosol] + Phosphate [cytosol] + H+ [cytosol] + hexanesulfonate [cytosol] (rxn05585; conditional)
  requires: Alkanesulfonates-binding protein AND Alkanesulfonates ABC transporter ATP-binding protein AND Alkanesulfonates transport system permease protein AND Alkanesulfonate ABC transporter permease protein SsuC AND Alkanesulfonate ABC transporter ATP-binding protein SsuB AND Alkanesulfonate ABC transporter substrate-binding protein SsuA
O2 + FMNH2 + hexanesulfonate => H2O + FMN + H+ + Sulfite + hexanal (rxn10067; conditional)
  requires: Alkanesulfonate monooxygenase (EC 1.14.14.5)
H2O [cytosol] + ATP [cytosol] + Isethionate [extracellular] => ADP [cytosol] + Phosphate [cytosol] + H+ [cytosol] + Isethionate [cytosol] (rxn05594; conditional)
  requires: Alkanesulfonates-binding protein AND Alkanesulfonates ABC transporter ATP-binding protein AND Alkanesulfonates transport system permease protein AND Alkanesulfonate ABC transporter permease protein SsuC AND Alkanesulfonate ABC transporter ATP-binding protein SsuB AND Alkanesulfonate ABC transporter substrate-binding protein SsuA
O2 + FMNH2 + Isethionate => H2O + FMN + H+ + Sulfite + Glycolaldehyde (rxn08467; conditional)
  requires: Alkanesulfonate monooxygenase (EC 1.14.14.5) OR FMNH2-dependent alkanesulfonate monooxygenase (EC 1.14.14.5)
H2O [cytosol] + ATP [cytosol] + L-Cysteate [extracellular] => ADP [cytosol] + Phosphate [cytosol] + H+ [cytosol] + L-Cysteate [cytosol] (rxn05599; conditional)
  requires: Alkanesulfonates-binding protein AND Alkanesulfonates ABC transporter ATP-binding protein AND Alkanesulfonates transport system permease protein
H2O [cytosol] + ATP [cytosol] + MOPS [extracellular] => ADP [cytosol] + Phosphate [cytosol] + H+ [cytosol] + MOPS [cytosol] (rxn05620; conditional)
  requires: Alkanesulfonates-binding protein AND Alkanesulfonates ABC transporter ATP-binding protein AND Alkanesulfonates transport system permease protein
H2O [cytosol] + ATP [cytosol] + methanesulfonate [extracellular] => ADP [cytosol] + Phosphate [cytosol] + H+ [cytosol] + methanesulfonate [cytosol] (rxn05621; conditional)
  requires: Alkanesulfonates-binding protein AND Alkanesulfonates ABC transporter ATP-binding protein AND Alkanesulfonates transport system permease protein AND Alkanesulfonate ABC transporter permease protein SsuC AND Alkanesulfonate ABC transporter ATP-binding protein SsuB AND Alkanesulfonate ABC transporter substrate-binding protein SsuA
H2O [cytosol] + ATP [cytosol] + Sulfoacetate [extracellular] => ADP [cytosol] + Phosphate [cytosol] + H+ [cytosol] + Sulfoacetate [cytosol] (rxn05656; conditional)
  requires: Alkanesulfonates-binding protein AND Alkanesulfonates ABC transporter ATP-binding protein AND Alkanesulfonates transport system permease protein AND Alkanesulfonate ABC transporter permease protein SsuC AND Alkanesulfonate ABC transporter ATP-binding protein SsuB AND Alkanesulfonate ABC transporter substrate-binding protein SsuA
O2 + FMNH2 + Sulfoacetate => H2O + Glyoxalate + FMN + H+ + Sulfite (rxn08471; conditional)
  requires: Alkanesulfonate monooxygenase (EC 1.14.14.5) OR FMNH2-dependent alkanesulfonate monooxygenase (EC 1.14.14.5)